Analysis of the genes involved in the nitrogen metabolic and sulfur metabolic pathways
Variations in microbial community structure and functional gene expression in bio-treatment processes with odorous pollutants. Weidong Li, et al. Sci Rep. 2019;9:17870. PMC6883040, F5

Analysis of the genes involved in the nitrogen metabolic and sulfur metabolic pathways. (a) Overview of the nitrogen metabolic pathway. (b) The relative abundances of the genes involved in the nitrogen metabolic pathway. (b) Overview of the sulfur metabolic pathway. (b) The relative abundances of the genes involved in the sulfur metabolic pathway. Red indicated up-regulated and green indicated down-regulated genes. The heatmap scale ranges from −3 to +3 on a log2 scale.

Possible Homo sapiens genes, matched automatically to the figure's text: SUOX, FAU, GLUD1, GLUL
